Category: Brain
Organism: Homo sapiens
Source: UniProt tissue, tissue

Members (2701):
1. A1CF, AACS, AADAT, AAK1, AAMP, AASDHPPT, AATF, AATK, ABAT, ABCA10, ABCA3, ABCA7, ABCB1, ABCB10, ABCB9, ABCC11, ABCC12, ABCC3, ABCD2, ABCG2, ABCG4, ABCG8, ABHD5, ABI1, ABI3, ABI3BP, ABLIM1, ABLIM3, ABR, ABRAXAS2, ABTB1, ACACA, ACAD8, ACAD9, ACKR3, ACOT11, ACOT7, ACOX1, ACOX2, ACSBG1, ACSL1, ACSL6, ACTR3C, ACVR1B, ACY1, ADAM10, ADAM11, ADAM12, ADAM22, ADAM23
2. ADAMTS14, ADAMTS17, ADAMTS2, ADAMTS4, ADAMTS5, ADAMTS7, ADAMTS8, ADAP1, ADAP2, ADAR, ADARB1, ADARB2, ADCY1, ADCY10, ADCY2, ADCY3, ADCY5, ADCY9, ADCYAP1R1, ADD2, ADGRB1, ADGRB2, ADGRB3, ADGRE2, ADGRG1, ADI1, ADIPOR1, ADIPOR2, ADNP, ADRA1A, AFAP1L1, AFAP1L2, AFF4, AGAP2, AGBL5, AGK, AGMAT, AGPAT1, AHI1, AHR, AHSA1, AIG1, AK2, AK3, AK4, AK5, AK6, AKAP1, AKAP11, AKAP17A
3. AKAP7, AKIP1, AKR1A1, AKR1C1, AKR1C3, AKR7A2, AKT3, ALCAM, ALDH1B1, ALDH1L2, ALDH4A1, ALDH5A1, ALDH9A1, ALG10B, ALG5, ALK, ALKAL1, AMER1, ANAPC11, ANGPTL4, ANK1, ANK3, ANKHD1, ANKK1, ANKRD30B, ANKRD49, ANKS1B, ANLN, ANO10, ANO5, ANP32A, ANXA7, AP2A1, AP2A2, AP2B1, AP2M1, AP3B2, AP4M1, APBA1, APBA2, APBA3, APBB1, APBB3, APC, APEX2, APH1A, APH1B, API5, APIP, APLNR
4. APLP2, APOBR, APOE, APOL3, APOL4, APP, APPL2, AQP1, AQP4, ARAP1, ARAP2, ARFGEF1, ARFGEF2, ARG2, ARHGAP19, ARHGAP20, ARHGAP21, ARHGAP29, ARHGAP32, ARHGAP44, ARHGAP6, ARHGAP8, ARHGDIG, ARHGEF25, ARHGEF4, ARHGEF9, ARID1A, ARL4C, ARL6IP1, ARL6IP4, ARMC10, ARMC3, ARMCX1, ARMCX2, ARPP21, ARSD, ARSG, ARSK, ARTN, ARVCF, ASAP2, ASB8, ASCL4, ASH1L, ASIC2, ASIC3, ASIC4, ASMTL, ASPH, ASRGL1
5. ASXL1, ATF2, ATF7, ATIC, ATM, ATN1, ATP10A, ATP13A2, ATP13A4, ATP2A2, ATP2C2, ATP5F1C, ATP6AP1, ATP6AP2, ATP6V0E2, ATP6V1G2, ATP7A, ATP7B, ATP8A1, ATP8A2, ATXN2, ATXN8OS, AUP1, AUTS2, AXIN2, AZIN2, B3GALNT1, B3GALT1, B3GALT2, B3GALT4, B3GAT1, B3GNT5, B4GALNT4, B4GALT6, B4GALT7, B4GAT1, BAALC, BACE1, BACE2, BAIAP2, BAIAP3, BANF1, BANF2, BARGIN, BASP1, BAX, BAZ1B, BAZ2A, BBOX1, BBS7
6. BBS9, BCAM, BCAS1, BCAS3, BCAS4, BCAT1, BCCIP, BCL11A, BCL11B, BCL2L2, BCO1, BDNF, BEST3, BFAR, BHLHA15, BHLHE22, BHLHE40, BHLHE41, BHMT2, BICD1, BICRA, BIN1, BIN3, BIRC2, BIRC5, BMAL2, BMP2, BMP7, BMPER, BNC1, BNIP1, BOC, BPNT1, BPTF, BRAF, BRCC3, BRD8, BRI3BP, BRINP1, BRSK1, BSCL2, BSN, BST2, BTBD9, BTN2A1, BTN2A2, BTNL2, C11orf24, C1QL3, C1QTNF4
7. C1orf52, C20orf203, C4orf54, CA10, CABP1, CABYR, CACNA1A, CACNA1C, CACNA1D, CACNA1G, CACNA1H, CACNA1I, CACNA2D2, CACNA2D3, CACNB1, CACNB3, CACNG2, CADM3, CADM4, CADPS, CADPS2, CALB2, CALCOCO2, CALN1, CALU, CAMK2B, CAMK4, CAMKK2, CAMKMT, CAMLG, CAMTA2, CAPN15, CAPRIN2, CAPS2, CARD19, CARD9, CARMIL1, CARNMT1, CASP1, CASP10, CASP2, CASP3, CASP4, CASP7, CASP8, CATIP, CAV1, CAVIN2, CBR3, CBS
8. CBY1, CC2D1B, CCDC22, CCDC30, CCDC50, CCKBR, CCL8, CCNA1, CCNB1IP1, CCNC, CCNE2, CCNF, CCNI, CD300LF, CD33, CD38, CD47, CD6, CDC37L1, CDC42BPA, CDC42BPB, CDC42EP3, CDCA4, CDH10, CDH11, CDH12, CDH15, CDH17, CDH4, CDH5, CDH6, CDH8, CDIP1, CDIPT, CDK14, CDK16, CDK5R1, CDK5R2, CDK5RAP1, CDK5RAP2, CDK5RAP3, CDKL2, CDKL5, CDKN1A, CDKN1C, CDKN2A, CDNF, CDO1, CDR1, CDS1
9. CDS2, CEACAM3, CECR2, CELF2, CELF3, CELF5, CELF6, CELSR2, CEMIP, CEP126, CEP20, CEP290, CEP350, CEP55, CERK, CERKL, CERS2, CFAP251, CFAP36, CFAP418, CFAP69, CGN, CHCHD3, CHD1, CHERP, CHMP1B, CHMP2B, CHMP3, CHMP4A, CHMP4B, CHN2, CHPF, CHPT1, CHRAC1, CHRNA1, CHST1, CHST10, CHST11, CHST2, CHST6, CHST7, CHST8, CHSY1, CHSY3, CIDEC, CILK1, CIR1, CISD2, CKAP5, CLASP2
10. CLCA2, CLCA4, CLCN3, CLCN4, CLCN6, CLCN7, CLDN1, CLIC2, CLIC6, CLK4, CLOCK, CLPP, CLPX, CLSTN1, CLSTN2, CLSTN3, CLU, CLVS1, CMAHP, CMAS, CMIP, CMKLR1, CMTM5, CNIH1, CNNM1, CNNM2, CNOT1, CNOT2, CNOT3, CNR2, CNTN1, CNTN3, CNTN4, CNTN5, CNTNAP1, COASY, COL21A1, COL25A1, COL4A3, COL4A4, COLEC12, COLGALT2, COMMD1, COMMD6, COMT, COPS7A, CORO1A, CORO2B, CORO7, COTL1
11. COX15, COX6A2, CPA4, CPAMD8, CPEB1, CPNE1, CPNE2, CPNE3, CPNE4, CPNE5, CPNE6, CPNE7, CPQ, CPT1C, CPTP, CRAT, CRB1, CRB2, CRBN, CREB3L1, CREB3L2, CREB3L4, CREG2, CRELD1, CRIM1, CRLF3, CRMP1, CRNKL1, CRPPA, CRTAC1, CRTC1, CRTC2, CRTC3, CRY2, CSAD, CSE1L, CSMD1, CSMD2, CSMD3, CSNK1D, CSNK1E, CSPG5, CST3, CST9, CT47A11, CTF1, CTNNA3, CTNND2, CTNS, CTSF
12. CTTNBP2, CUL3, CUTA, CX3CL1, CXADR, CXCL14, CXCL16, CXorf1, CYB561, CYP19A1, CYP1B1, CYP26B1, CYP2A13, CYP3A4, CYP46A1, CYP4V2, CYP4X1, CYP7B1, CYS1, DAB1, DACH1, DAGLA, DAZAP1, DBN1, DBNDD2, DCANP1, DCDC2, DCLK1, DCLK2, DCLRE1A, DCP1A, DCP2, DCPS, DCTN1, DCTN3, DCUN1D1, DCUN1D2, DCUN1D3, DCXR, DDAH1, DDAH2, DDB2, DDHD1, DDIT4, DDN, DDO, DDR1, DDR2, DDRGK1, DDX1
13. DDX11, DDX24, DDX28, DDX39A, DDX47, DDX54, DDX56, DDX60, DENND4A, DENR, DEXI, DGCR2, DGCR6, DGCR6L, DGKB, DGKG, DGKI, DGKZ, DGUOK, DHCR24, DHCR7, DHRS1, DHRS11, DHRS3, DHRS7, DHRS9, DHX16, DHX32, DHX34, DHX37, DHX58, DHX8, DIABLO, DIAPH1, DIO2, DIP2B, DIRAS1, DIRAS2, DISP3, DKK2, DKK3, DLG1, DLG4, DLG5, DLGAP1, DLGAP2, DLL1, DMD, DMPK, DMRTC1
14. DMTN, DNAAF4, DNAH1, DNAH10, DNAH6, DNAH7, DNAJB4, DNAJB6, DNAJC12, DNAJC14, DNAJC21, DNAJC30, DNAJC5, DNER, DNM1L, DNMBP, DNMT1, DNMT3A, DNMT3B, DNPH1, DOC2A, DOC2B, DOCK10, DOCK9, DOK4, DOK5, DONSON, DPH1, DPH2, DPP10, DPP6, DPP8, DPP9, DPT, DPY19L2P1, DRAM2, DRAP1, DRD3, DRD4, DRG1, DSCAM, DSCAML1, DSE, DSG4, DST, DSTYK, DTD1, DTNA, DTNB, DTNBP1
15. DUSP1, DUSP10, DUSP15, DUSP18, DUSP23, DUSP26, DUSP8, DVL1P1, DYDC1, DYNC2LI1, DYNLRB1, DYNLRB2, DYNLT2, DYSF, DZIP3, E2F4, EAF1, EAF2, EAPP, EBF3, ECRG4, EDC3, EDEM2, EDF1, EED, EEF1A2, EEF1D, EEF1G, EFL1, EFNA1, EFNA3, EFNB3, EGLN1, EGLN2, EHD3, EHF, EHHADH, EID1, EID2, EIF2A, EIF2S3, EIF3K, EIF4EBP3, ELAC1, ELAC2, ELAVL1, ELAVL2, ELAVL3, ELAVL4, ELF1
16. ELF2, ELF4, ELMOD2, ELOVL4, ELOVL5, ELP5, EMC10, EMC4, EMC8, ENHO, ENPP2, ENPP6, ENSA, ENTPD2, EOLA1, EPB41L1, EPB41L3, EPB41L4A, EPB41L4B, EPDR1, EPHA2, EPHA6, EPHB1, EPHB2, EPHB6, EPM2A, EPM2AIP1, EPN2, EPS8, ERBB3, ERBB4, ERBIN, ERC1, ERMN, ERV3-1, ERVFRD-1, ERVS71-1, ERVW-1, ESCO1, ESR2, ESRRG, ESS2, ETAA1, ETFB, ETS1, ETV1, EURL, EVI5, EXOC2, EYA1
17. EYA2, F2RL1, F2RL3, FA2H, FAAH, FABP7, FADS1, FADS3, FAF2, FAIM2, FAM13A, FAM168B, FAM170A, FAM171A1, FAM237A, FAM3A, FAM50B, FASN, FASTK, FASTKD1, FASTKD2, FASTKD3, FASTKD5, FBLIM1, FBLN5, FBN3, FBXL2, FBXO17, FBXO27, FBXO31, FBXO44, FBXW4, FCHSD2, FDX2, FERMT1, FEV, FEZ1, FEZF1, FFAR1, FFAR4, FGD1, FGD4, FGF1, FGF12, FGFR3, FGFRL1, FHIT, FHL1, FHOD3, FIBP
18. FILIP1, FKBP1B, FKBP8, FKRP, FKTN, FLG, FLG2, FLNB, FLRT1, FLRT2, FLRT3, FLT4, FLVCR2, FMNL1, FMO2, FMR1, FNDC3A, FNDC4, FNIP2, FOLH1, FOXO1, FOXO4, FOXP2, FRA10AC1, FRMD7, FRRS1L, FRS2, FRYL, FSBP, FTMT, FTO, FTSJ1, FUT10, FUT5, FXR1, FXR2, FXYD1, FYN, FZD10, FZD2, FZD6, FZD7, FZD9, G2E3, G6PC3, GABARAP, GABARAPL1, GABARAPL2, GABARAPL3, GABBR1
19. GABBR2, GABRA4, GABRA6, GABRG3, GABRQ, GABRR1, GAD1, GADL1, GAL3ST3, GAL3ST4, GALC, GALNT11, GALNT17, GALNT6, GALNT9, GAN, GARS1, GAS2L2, GAS2L3, GAS8, GATM, GBA2, GCAT, GCG, GCKR, GCNA, GDF1, GDF10, GDI1, GDNF, GEM, GFPT1, GGNBP2, GGT7, GIMAP8, GJC3, GLCCI1, GLDN, GLG1, GLI1, GLIS3, GLOD4, GLRX2, GLS, GLS2, GLUD2, GMDS, GMPPB, GMPR2, GNAL
20. GNB1L, GNB2, GNB4, GNE, GNG2, GNG4, GOLGA6A, GOLGA7B, GOLGA8B, GP1BB, GPAT3, GPC5, GPC6, GPHB5, GPNMB, GPR137B, GPR139, GPR143, GPR17, GPR173, GPR183, GPR19, GPR22, GPR27, GPR37, GPR45, GPR52, GPR61, GPR62, GPR63, GPR75, GPR83, GPR84, GPR85, GPRASP1, GPRASP2, GPRASP3, GPRC5A, GPRC5B, GPRC5C, GPRC5D, GPRC6A, GPT2, GRB10, GREM1, GRHL1, GRHL2, GRHL3, GRIA1, GRK5
21. GRM1, GRPR, GRXCR1, GSDME, GSK3B, GSKIP, GSTA4, GSTM3, GSTO1, GSTZ1, GTDC1, GTPBP2, GYG1, H3Y1, H3Y2, HABP4, HACD2, HACD3, HACE1, HAMP, HAP1, HAPLN1, HAPLN4, HARBI1, HARS1, HARS2, HAUS1, HBS1L, HCAR1, HCG22, HCN1, HCN3, HDAC1, HDAC11, HDAC2, HDAC8, HDAC9, HDGFL3, HELB, HELZ, HERC4, HERC5, HERC6, HERPUD1, HIBCH, HID1, HIF3A, HINFP, HIP1, HIP1R
22. HIPK3, HIRA, HIVEP2, HLCS, HLTF, HMBOX1, HMGCL, HMGCS2, HNF4G, HNRNPDL, HOPX, HORMAD2, HPCA, HPSE2, HR, HRH3, HS3ST1, HS3ST2, HS3ST4, HSCB, HSD11B1L, HSD17B13, HSD17B14, HSD17B6, HSF4, HSPA12A, HTATIP2, HTR1E, HTR2B, HTR2C, HTR4, HTT, HUWE1, HYCC1, HYOU1, IBSP, IDE, IDO2, IFRD2, IFT57, IFT81, IFT88, IGF2BP3, IGFBP5, IGSF1, IGSF11, IGSF8, IKBKG, IKZF5, IL13RA1
23. IL17RB, IL17RC, IL18RAP, IL1RAP, IL1RL1, IL20RA, IL22RA2, IL25, IL27RA, IL31RA, IL34, IL37, ILDR2, IMPACT, ING1, ING3, INHA, INMT, INO80, INPP4A, INPP5A, INPP5E, INPP5F, INPPL1, INSM2, INTS6, IP6K3, IPPK, IQCJ-SCHIP1, IQSEC1, IQSEC2, IRF2BPL, IRX2-DT, ISCU, ISM2, ITGA11, ITGA3, ITGB8, ITM2B, ITM2C, ITPK1, ITPKA, ITPKC, ITSN1, JAG2, JAKMIP1, JAKMIP2, JAM2, JAM3, JAZF1
24. JMJD6, JPH3, JPT1, JRKL, KALRN, KANSL1, KAT14, KCMF1, KCNA4, KCNAB1, KCNAB3, KCNB1, KCND1, KCND3, KCNE2, KCNE5, KCNF1, KCNG1, KCNG2, KCNG3, KCNG4, KCNH1, KCNH2, KCNH3, KCNH4, KCNH5, KCNIP1, KCNIP2, KCNIP3, KCNIP4, KCNJ1, KCNJ2, KCNK1, KCNK10, KCNK3, KCNK6, KCNMB1, KCNMB2, KCNMB4, KCNN3, KCNQ2, KCNQ3, KCNQ4, KCNQ5, KCNS1, KCNT1, KCNV1, KCTD1, KCTD12, KCTD17
25. KCTD21, KCTD6, KDM2A, KDM5C, KEL, KHDC4, KHDRBS1, KHDRBS2, KHDRBS3, KHK, KIAA1549, KIF13A, KIF16B, KIF1B, KIF20B, KIF2C, KIF5C, KIFBP, KISS1, KLC1, KLHL1, KLHL24, KLK11, KLK5, KLK6, KLK7, KLRF1, KMT2A, KMT2C, KRBOX4, KRIT1, KRTAP5-10, KSR2, L2HGDH, LAMA4, LAMA5, LAMP2, LAMP5, LAMTOR5, LANCL1, LANCL2, LARGE1, LARGE2, LCAT, LCLAT1, LDB1, LDB3, LDLRAD3, LDLRAP1, LEMD2
26. LEMD3, LETMD1, LGI1, LGI2, LGI3, LGI4, LHPP, LHX1, LIMA1, LIMS1, LIN7A, LINC-PINT, LINS1, LIPA, LIPG, LIPH, LIPT1, LLGL1, LMAN2L, LMO7, LMTK2, LNPEP, LNX1, LPAR1, LPAR2, LPAR3, LPCAT4, LPGAT1, LPP, LRAT, LRP1, LRP12, LRP1B, LRP3, LRP4, LRP8, LRPPRC, LRRC15, LRRC3, LRRC4, LRRC55, LRRC7, LRRC70, LRRC8A, LRRK2, LST1, LTB4R, LTF, LUC7L3, LUZP6
27. LXN, LY6G6D, LYPD6, LZTS1, MAB21L1, MACF1, MADCAM1, MADD, MAFG, MAFIP, MAGED4, MAGI1, MAGI2, MAGT1, MAMSTR, MANBA, MANEA, MAP1A, MAP1LC3A, MAP1LC3B, MAP1S, MAP2K1, MAP3K10, MAP3K11, MAP3K12, MAP3K7, MAP4K2, MAP4K3, MAP4K4, MAP6, MAPK11, MAPK14, MAPK4, MAPK8IP1, MAPK8IP2, MAPKAPK3, MAPRE3, MARCHF4, MARCHF5, MARCHF6, MARK1, MARK2, MARK4, MATK, MAX, MAZ, MBD2, MBNL1, MBNL2, MBTPS2
28. MC3R, MC4R, MC5R, MCF2, MCF2L2, MCHR1, MCHR2, MDGA1, MED15, MED25, MED30, MEF2A, MEF2B, MEF2C, MEFV, MEPCE, MET, MFF, MFRP, MGARP, MGAT4C, MGAT5B, MGLL, MGST2, MGST3, MIB2, MID1, MIIP, MINDY3, MINK1, MIPOL1, MLC1, MLDHR, MLX, MLYCD, MMD2, MMEL1, MMP16, MMP17, MMP19, MMP21, MMP24, MMP28, MOAP1, MOB1A, MOB1B, MOCS2, MOK, MORC3, MOXD1
29. MPDZ, MPI, MPLKIP, MPP4, MPPE1, MPV17, MRAP2, MRAS, MRC2, MRPL28, MRPL41, MRPL43, MRTFA, MS4A5, MSANTD3, MSI1, MSL3, MSR1, MT-RNR2, MTA1, MTCH1, MTDH, MTERF3, MTHFD1L, MTHFD2L, MTMR12, MTMR4, MTMR7, MTNR1B, MTPAP, MTR, MTRNR2L2, MTRNR2L3, MTRNR2L4, MTRNR2L5, MTUS1, MVD, MXI1, MYCBP2, MYH3, MYO15A, MYO15B, MYO1D, MYO6, MYO7A, MYO9A, MYO9B, MYOF, MYRIP, N4BP1
30. NAA40, NAALAD2, NAGPA, NANOS3, NAP1L5, NAPEPLD, NARF, NAT14, NAT8, NAT8L, NAV2, NAV3, NBEAL1, NBPF12, NBPF5P, NCAM2, NCAN, NCKAP1, NCKIPSD, NCOA3, NCOA6, NCOA7, NCOR2, NCSTN, NDEL1, NDFIP2, NDN, NDOR1, NDRG1, NDRG2, NDRG3, NDRG4, NDST3, NDUFA5, NECAB1, NECAB2, NECAB3, NEIL2, NEK1, NEK3, NEK4, NEK7, NELFA, NELFB, NELFCD, NELFE, NEMF, NETO1, NEU1, NEU3
31. NEU4, NEURL1, NEURL1B, NF1, NFAT5, NFATC2, NFE2L3, NFKBIE, NFRKB, NFS1, NGB, NGEF, NGRN, NHERF4, NHLRC1, NHLRC2, NHP2, NHSL1, NICN1, NICOL1, NINJ2, NIPAL4, NIPBL, NIPSNAP3A, NISCH, NIT1, NIT2, NKG7, NKX3-2, NKX6-2, NLGN2, NLGN3, NLGN4X, NLRC4, NLRC5, NLRP1, NLRP10, NLRP2, NLRP2B, NLRP7, NME1, NME4, NME9, NMNAT2, NMRK2, NNMT, NONO, NOP53, NOS1, NOSIP
32. NOSTRIN, NOTCH2, NOVA2, NOX4, NPAS4, NPC1L1, NPFFR2, NPHP3, NPHP4, NPLOC4, NPNT, NPTX2, NPY4R, NPY5R, NPY6R, NR1D1, NR1D2, NR2E1, NR4A1, NRG1, NRL, NRROS, NRSN1, NRXN1, NRXN2, NRXN3, NSD3, NSDHL, NSMF, NSUN2, NT5C1A, NT5DC3, NT5M, NTF3, NTRK2, NTSR1, NUAK1, NUBPL, NUCB1, NUDC, NUDT10, NUDT11, NUDT16, NUDT21, NUDT3, NUDT7, NUFIP1, NUP133, NUP155, NUP210
33. NUP214, NUPR1, NWD1, NXPH2, NXPH3, NXPH4, NYX, OCC1, OCIAD1, OCRL, ODAD1, ODF2L, OFD1, OGA, OGDHL, OGFR, OGT, OLA1, OLFM2, OLFM3, OLIG1, OLIG2, OLR1, OPA1, OPALIN, OPHN1, OPN5, OPRK1, OPRM1, OPTN, ORMDL1, ORMDL2, ORMDL3, OSBPL11, OSBPL3, OSBPL6, OSGEP, OTOGL, OTUB2, OTX1, P2RX5, P2RX7, P2RY12, P2RY13, P2RY14, P2RY2, P2RY8, P4HTM, PA2G4, PAAF1
34. PABPC1L, PACC1, PACRG, PACS2, PACSIN1, PACSIN3, PAFAH1B3, PAFAH2, PAIP2, PAIP2B, PAK1IP1, PAK5, PAK6, PALD1, PALM, PALS2, PANK1, PANK2, PANX1, PAPPA-AS1, PAQR5, PAQR6, PAQR9, PARD3B, PARD6A, PARK7, PARP10, PARP2, PARP3, PASK, PATJ, PBX1, PCDH1, PCDH15, PCDH7, PCLAF, PCOLCE2, PCSK1N, PCSK6, PCTP, PCYT1A, PCYT1B, PDE1A, PDE1C, PDE2A, PDE4B, PDE4DIP, PDE5A, PDE7B, PDE8B
35. PDE9A, PDGFRA, PDK2, PDLIM1, PDLIM4, PDPN, PDZD4, PDZRN3, PEA15, PECAM1, PEG10, PEG3, PELI3, PER1, PER2, PEX26, PEX5, PEX5L, PFN2, PGAM1, PGAM2, PGLYRP3, PGM3, PGM5, PHACTR3, PHF1, PHF20, PHF21A, PHF7, PHOX2B, PHYH, PHYHIP, PI4K2A, PI4KA, PIANP, PID1, PIGZ, PIH1D1, PIK3CD, PIK3R1, PIK3R3, PIM3, PIN4, PINK1, PIP4K2A, PIP4K2B, PIP5K1A, PIP5K1B, PIP5K1C, PITPNB
36. PITPNM2, PITPNM3, PITRM1, PKD1L2, PKD2L1, PKD2L2, PKN1, PLA2G2A, PLA2G2E, PLA2G4B, PLAAT1, PLAUR, PLBD2, PLCD1, PLCH1, PLCL1, PLD1, PLD3, PLD6, PLEKHA1, PLEKHA2, PLEKHB1, PLEKHF1, PLEKHG5, PLEKHM1, PLEKHO1, PLK3, PLK5, PLPP2, PLPP4, PLPP6, PLPPR5, PLS3, PLSCR1, PLSCR3, PLSCR4, PLTP, PLXDC1, PLXNB3, PLXNC1, PLXND1, PMCHL1, PMCHL2, PMM1, PMVK, PNKD, PNKP, PNMA1, PNMA2, PNMA3
37. PNMA5, PNMA6A, PNN, PNO1, PNOC, PNPLA4, PNPLA5, PNPLA6, PNPLA8, PNPO, PNRC2, PODXL2, POFUT1, POFUT2, POGLUT1, POLE3, POLK, POLR3A, POMGNT2, POMK, POMT1, PON1, PORCN, POU3F3, POU3F4, POU4F1, POU4F2, POU4F3, POU5F2, POU6F1, PPA2, PPARGC1A, PPARGC1B, PPFIA2, PPFIA3, PPFIA4, PPIAL4A, PPIC, PPIE, PPIL2, PPIP5K1, PPOX, PPP1R10, PPP1R12B, PPP1R13L, PPP1R3F, PPP1R8, PPP2R2B, PPP2R3A, PPP2R3C
38. PPP2R5B, PPP2R5C, PPP2R5D, PPP6C, PPP6R2, PPP6R3, PPRC1, PRAF2, PRAME, PRCP, PRDM2, PRDM4, PRDM8, PRELID1, PREPL, PREX1, PRG4, PRICKLE2, PRKACB, PRKACG, PRKCI, PRKCZ, PRKG2, PRKN, PRMT8, PRODH, PROKR1, PROKR2, PROM1, PROX1, PRPF3, PRPF40B, PRR5, PRRG3, PRSS12, PRSS3, PRSS33, PSAT1, PSD, PSEN2, PSENEN, PSMD2, PSMG1, PSMG2, PSPC1, PTCH1, PTEN, PTGDR2, PTGDS, PTGER4
39. PTH2R, PTK2B, PTK6, PTK7, PTN, PTOV1, PTPN11, PTPN18, PTPRH, PTPRK, PTPRN, PTPRN2, PTPRO, PTPRR, PTPRU, PTPRZ1, PTX4, PUF60, PUM1, PUM2, PUS1, PWP1, PXK, PYCARD, Q1T7F1, Q8IZM0, QSOX1, QSOX2, RAB11FIP1, RAB11FIP5, RAB26, RAB27A, RAB2B, RAB39B, RAB3A, RAB3C, RAB3IP, RAB40AL, RAB41, RAB43, RAB6B, RAC3, RAD1, RAI1, RAI14, RALGAPB, RALGPS1, RALY, RALYL, RAMP1
40. RANBP9, RANGAP1, RANGRF, RAP1GAP, RAP2C, RAPGEF2, RAPGEF3, RAPGEF4, RAPGEF5, RAPGEF6, RAPH1, RASAL1, RASD1, RASGEF1A, RASGRF2, RASGRP2, RASGRP4, RASL10B, RASSF10, RASSF2, RBAK, RBBP6, RBFOX1, RBM11, RBM14, RBM39, RBM4, RBMS3, RCAN1, RCAN2, RDH12, RECQL, REEP2, REG1A, RELL2, RELT, RERG, RETN, REXO2, RFK, RFPL3S, RFX4, RFX7, RGCC, RGL1, RGS12, RGS20, RGS4, RHBDL1, RHCG
41. RHOBTB2, RHOJ, RHOU, RHPN2, RIC3, RIDA, RIG, RILP, RIMS1, RIMS2, RIN1, RIOX2, RIPK2, RNASE6, RND1, RNF11, RNF112, RNF139, RNF141, RNF144B, RNF181, RNF220, RNF34, RNF7, RNF8, RNFT1, RNPC3, ROCK2, ROGDI, ROS1, RP1, RPAIN, RPGR, RPGRIP1L, RPS6KA2, RPS6KA5, RPS6KC1, RPTOR, RRAGA, RRAS2, RREB1, RSC1A1, RSF1, RSRC1, RSRP1, RTKN, RTKN2, RTN3, RTN4, RTN4IP1
42. RTN4R, RTN4RL1, RTN4RL2, RTP3, RUFY1, RUFY2, RUNDC3B, RUNX1T1, RUSC1, RUSC2, RXFP1, RXFP2, RXFP4, RXRA, RYR3, S100A1, S100A14, S100A16, S100PBP, S1PR5, SACM1L, SAMD12, SAMD9, SAMHD1, SAP30, SAP30L, SAPCD2, SAR1B, SARM1, SARS1, SCAMP1, SCAMP5, SCAPER, SCD, SCG3, SCGN, SCHIP1, SCMH1, SCML2, SCN1B, SCN4B, SCN5A, SCO1, SCOC, SCRT1, SDAD1, SDCBP, SDE2, SDF2L1, SDIM1
43. SEC14L2, SELENBP1, SELENOI, SELENON, SELENOW, SEMA3C, SEMA4D, SEMA6B, SEMA7A, SEPTIN3, SEPTIN8, SEPTIN9, SERAC1, SERBP1, SERF1A, SERPINA2, SERPINB12, SERPINI1, SESTD1, SETX, SF1, SFRP2, SFTPD, SFXN5, SGCA, SGCB, SGCD, SGIP1, SGK1, SGK2, SGK3, SGMS1, SGMS2, SGSM1, SH2D2A, SH3BGRL2, SH3BGRL3, SH3GL2, SH3GL3, SH3GLB1, SH3GLB2, SH3TC2, SHARPIN, SHC2, SHC3, SHF, SHOX, SHPK, SHROOM2, SHROOM4
44. SIGLEC1, SIGLEC10, SIGLEC12, SIGLEC16, SIGLEC9, SIKE1, SIRPA, SIRPG, SIRT2, SKIL, SLAIN1, SLC10A4, SLC10A6, SLC10A7, SLC12A5, SLC12A6, SLC12A7, SLC12A9, SLC13A3, SLC13A4, SLC13A5, SLC15A4, SLC16A12, SLC16A7, SLC17A1, SLC17A4, SLC17A5, SLC17A7, SLC17A9, SLC18B1, SLC1A3, SLC1A4, SLC1A6, SLC1A7, SLC22A1, SLC22A13, SLC22A15, SLC22A16, SLC22A17, SLC22A2, SLC22A4, SLC22A6, SLC22A7, SLC22A8, SLC24A3, SLC25A12, SLC25A13, SLC25A14, SLC25A15, SLC25A18
45. SLC25A19, SLC25A22, SLC25A23, SLC25A26, SLC25A27, SLC25A28, SLC25A31, SLC26A1, SLC26A11, SLC26A6, SLC27A2, SLC27A4, SLC28A2, SLC28A3, SLC29A2, SLC29A3, SLC29A4, SLC2A12, SLC2A13, SLC2A3, SLC2A4RG, SLC2A6, SLC30A10, SLC30A6, SLC33A1, SLC35B2, SLC35D2, SLC38A5, SLC38A8, SLC39A12, SLC39A9, SLC45A1, SLC46A1, SLC48A1, SLC49A4, SLC4A10, SLC4A4, SLC51A, SLC51B, SLC52A2, SLC5A11, SLC5A6, SLC5A8, SLC67A1, SLC6A11, SLC6A12, SLC6A13, SLC6A15, SLC6A6, SLC6A7
46. SLC6A8, SLC6A9, SLC7A10, SLC7A11, SLC7A3, SLC7A5, SLC7A6, SLC7A8, SLC8A1, SLC8A3, SLC9A5, SLC9A6, SLC9A9, SLCO1A2, SLCO1B1, SLCO1C1, SLCO4A1, SLCO6A1, SLF2, SLURP2, SMAD6, SMAD9, SMARCA1, SMARCC1, SMARCD1, SMARCD3, SMG1, SMIM45, SMN1, SMPD3, SMR3B, SNAI2, SNAP29, SNCA, SNCAIP, SNCB, SNCG, SNPH, SNRPN, SNTA1, SNTG1, SNTG2, SNURF, SNX21, SOCS7, SORBS2, SORBS3, SORCS2, SORCS3, SORL1
47. SORT1, SOX11, SOX12, SOX13, SOX4, SP100, SP110, SP140, SP4, SPAG1, SPAG16, SPAG17, SPARCL1, SPAST, SPATA13, SPATA9, SPDYA, SPEN, SPG21, SPHK2, SPHKAP, SPINK9, SPOCK2, SPOCK3, SPON1, SPPL3, SPRN, SPTBN1, SPTBN2, SPTBN4, SPX, SRA1, SRFBP1, SRGAP1, SRGAP3, SRPK2, SRPX, SRPX2, SRSF7, SRSF9, SSBP3, SSTR1, SSTR3, SSX2IP, ST3GAL2, ST3GAL5, ST6GALNAC3, ST8SIA1, STAT3, STAU1
48. STC1, STEAP2, STK10, STK17B, STK25, STK39, STK40, STOML1, STRN, STT3A, STT3B, STUB1, STX3, STX7, STX8, STXBP1, STXBP6, STYK1, SUCLG2, SUGP1, SULF2, SULT1A1, SULT1A3, SUMF2, SUPT20H, SUPT3H, SUSD4, SYBU, SYN3, SYNCRIP, SYNE2, SYNGR2, SYNGR3, SYP, SYT13, SYT16, SYT4, SZT2, TAAR6, TACC1, TACC2, TAFA1, TAFA2, TAFA3, TAFA4, TAFA5, TAGLN3, TAOK1, TAOK2, TAX1BP3
49. TBC1D24, TBC1D4, TBKBP1, TBR1, TBRG4, TCEAL1, TCEAL7, TCF20, TCF25, TCF4, TDRD3, TEK, TENM3, TENT2, TET1, TFAP2D, TFCP2, TFDP1, TFDP2, TGFBR1, TGIF2, TH, THAP1, THAP3, THAP5, THEM4, TIAL1, TIGAR, TIMELESS, TIMM17B, TIMM50, TINF2, TIRAP, TJP2, TK2, TLCD3A, TLE1, TLE2, TLE4, TLE5, TLR3, TLR7, TM4SF20, TM7SF2, TM9SF1, TM9SF2, TMCC3, TMCO1, TMEFF1, TMEFF2
50. TMEM106B, TMEM115, TMEM121B, TMEM126A, TMEM132D, TMEM163, TMEM183BP, TMEM222, TMEM260, TMEM59L, TMPRSS5, TMPRSS7, TMPRSS9, TMX3, TNFAIP8, TNFAIP8L2, TNFRSF10B, TNFRSF11B, TNFRSF21, TNFRSF6B, TNFSF12, TNFSF14, TNFSF9, TNIK, TNIP1, TNIP3, TNK1, TNKS1BP1, TNKS2, TNN, TNR, TNS2, TOP1MT, TOP2A, TOP2B, TOPBP1, TOPORS, TOR1A, TOR1B, TOX3, TP53, TP53I13, TP53TG5, TP73, TPD52, TPH2, TPR, TPST1, TPTE2, TRA2B
51. TRAF6, TRAP1, TRAPPC14, TRAPPC2, TRAPPC2B, TRAPPC2L, TRAPPC9, TRARG1, TREM2, TREX1, TRHDE, TRIB3, TRIL, TRIM3, TRIM33, TRIM36, TRIM39, TRIM45, TRIM7, TRIM9, TRIO, TRIP10, TRIP11, TRMT6, TRMU, TRPC3, TRPC4, TRPM2, TRPM3, TRPM4, TRPV5, TSC1, TSC2, TSC22D3, TSG101, TSHZ1, TSHZ2, TSHZ3, TSPAN4, TSPOAP1, TSPYL1, TSPYL2, TSTD1, TTBK1, TTLL1, TTLL3, TTYH1, TTYH2, TTYH3, TUBB2A
52. TUBB2B, TUBB4A, TUBGCP5, TULP4, TWF1, TWNK, TXLNG, TXNRD2, TYRO3, TYROBP, U2AF1L4, UBAP1, UBE2I, UBE2K, UBE2V1, UBE2W, UBOX5, UBQLN1, UBR5, UBXN4, UFSP2, UGGT1, UGT2A1, ULBP1, ULK1, ULK3, ULK4, UNC13B, UNC13C, UNC13D, UNC5B, UNC5C, UNC80, UPF3B, UPRT, UQCRC1, URI1, USH2A, USP16, USP17L24, USP21, USP25, USP34, USP37, USP43, USP51, UTP20, UTS2, UVRAG, VASH1
53. VASN, VAT1, VHL, VIPR1, VN1R1, VPS13A, VPS13B, VPS25, VPS29, VPS35, VPS37A, VPS39, VPS45, VPS50, VSNL1, VSX1, WARS2, WASF1, WASF3, WBP11, WDR73, WDR81, WFIKKN2, WHAMM, WIPF1, WIPF2, WNK2, WNK3, WNT10B, WNT2, WNT2B, WNT8B, WNT9B, WRAP73, WWC1, XK, XPNPEP1, XPNPEP2, XPO1, XPO5, XRN1, XRN2, YEATS4, YIPF5, YJEFN3, YWHAG, YWHAH, YWHAQ, YY1AP1, ZACN
54. ZBED4, ZBTB18, ZBTB34, ZBTB6, ZC3HC1, ZC4H2, ZDHHC1, ZDHHC15, ZDHHC9, ZER1, ZFHX4, ZFR, ZFYVE16, ZFYVE19, ZIM2, ZKSCAN4, ZMIZ2, ZMYM3, ZMYND19, ZMYND8, ZNF107, ZNF133, ZNF136, ZNF140, ZNF146, ZNF174, ZNF195, ZNF205, ZNF22, ZNF236, ZNF263, ZNF264, ZNF268, ZNF284, ZNF300, ZNF320, ZNF354C, ZNF365, ZNF41, ZNF423, ZNF468, ZNF540, ZNF641, ZNF649, ZNF692, ZNF750, ZNRF2, ZSCAN31, ZXDA, ZXDB
55. ZXDC